NCK2 (Homo sapiens): relations recorded in Comparative Toxicogenomics Database
Pathway Commons computed the links between genes from records about chemicals. Many just mean that two genes share a chemical or a treatment in the cited papers.

NCK2 has its expression controlled by NCK1 [PMID 30381256]; SLIT2; TGFB1 [PMID 30165855].
NCK2 is affected by 17beta-estradiol [PMID 30165855]; CGP 52608 [PMID 28238834]; FR900359 [PMID 37730182]; N(alpha)-methyl-L-tryptophan [PMID 31054353]; aflatoxin B1 [PMID 27153756]; all-trans-retinoic acid [PMID 33167477]; aristolochic acid A [PMID 30381256]; benzene-1,2,4-triol [PMID 17572062]; benzo[a]pyrene [PMID 27901495]; benzo[e]pyrene [PMID 30157460]; bisphenol A [PMID 31601247]; cadmium atom [PMID 35301059]; camptothecin [PMID 17374387]; cisplatin [PMID 27392435]; cyclosporin A [PMID 20106945, 27989131]; daunorubicin [PMID 17374387]; doxorubicin [PMID 29803840]; etoposide [PMID 17374387]; fulvestrant [PMID 31601247]; hydrogen peroxide [PMID 18951874]; methapyrilene [PMID 30157460]; paracetamol [PMID 29067470]; perfluorononanoic acid [PMID 32588087]; pesticide [PMID 28396702]; sodium arsenite [PMID 28589171].
NCK2 is affected by temozolomide [PMID 31758290]; theophylline [PMID 18951874]; urethane [PMID 28818685]; valproic acid [PMID 17963808, 25979313].
NCK2 is in a complex with RORA.